Vasopressin V1a receptor (gene AVPR1A, UniProt P37288, HMDBP01723, locus 12q14-q15); also called AVPR V1a, Antidiuretic hormone receptor 1a, V1aR, Vascular/hepatic-type arginine vasopressin receptor

Organism: Homo sapiens
Location: Cell membrane; Multi-pass membrane protein
General function: Involved in G-protein coupled receptor protein signaling pathway
Specific function: Receptor for arginine vasopressin. The activity of this receptor is mediated by G proteins which activate a phosphatidyl- inositol-calcium second messenger system. Has been involved in social behaviors, including affiliation and attachment
Domains: 7tm_1 (PF00001), DUF1856 (PF08983)

Associated metabolites:
Calcium; Vasopressin; Desmopressin (PMID 10731046, 10594321, 8957254, 15613460); Acoric acid (PMID 17139284, 17016423, 18655903, 11752352); Conivaptan (PMID 11752352, 17919259, 17202666, 17592003, 19695403, 16522696, 19057376, 20054444, 17428103, 19663609); Terlipressin (PMID 17275806, 16532916, 16511036, 16011575, 17303660, 11752352)

Gene Ontology:
Component: cell part; membrane part; intrinsic to membrane; integral to membrane
Function: vasopressin receptor activity; peptide receptor activity, g-protein coupled; peptide receptor activity; molecular transducer activity; signal transducer activity; receptor activity
Process: signaling; signaling pathway; cell surface receptor linked signaling pathway; g-protein coupled receptor protein signaling pathway

References:
PMID 15489334, PMID 8106369, PMID 8074728, PMID 9357056, PMID 9581826, PMID 12082568, PMID 16511036